Pathway: D-ribose degradation
Organism: Haemophilus influenzae (strain ATCC 51907 / DSM 11121 / KW20 / Rd)

Class: Carbohydrate metabolism

Sub-pathway: D-ribose 5-phosphate from beta-D-ribopyranose
Step 1 of 2: D-ribose pyranase, gene rbsD (HI_0501), UniProt P44734, EC 5.4.99.62
  beta-D-ribopyranose = beta-D-ribofuranose [RHEA:25432]
  Location: Cytoplasm
Step 2 of 2: Ribokinase, gene rbsK (HI_0505), UniProt P44331, EC 2.7.1.15
  D-ribose + ATP = D-ribose 5-phosphate + ADP + H(+) [RHEA:13697]
  Cofactors: Mg(2+)
  Regulation: Activated by a monovalent cation that binds near, but not in, the active site. The most likely occupant of the site in vivo is potassium. Ion binding induces a conformational change that may alter substrate affinity.
  Location: Cytoplasm
  Function: Catalyzes the phosphorylation of ribose at O-5 in a reaction requiring ATP and magnesium. The resulting D-ribose-5-phosphate can then be used either for sythesis of nucleotides, histidine, and tryptophan, or as a component of the pentose phosphate pathway.
  Evidence for the pathway: by sequence model
